Organism: Homo sapiens
Source: UniProt tissue, tissue

Members (2):
1. ADORA3, TMIGD3

Category: Osteosarcoma tissues